Enzyme: galacturonokinase
EC 2.7.1.44
Class: Transferases > Transferring phosphorus-containing groups > Phosphotransferases with an alcohol group as acceptor
Systematic name: ATP:D-galacturonate 1-phosphotransferase
Also called: galacturonokinase (phosphorylating) D-galacturonic acid kinase

Reaction
  ATP + D-galacturonate = ADP + 1-phospho-alpha-D-galacturonate

Reactions in KEGG
  ATP + D-Galacturonate <=> ADP + 1-Phospho-alpha-D-galacturonate (R01980)

Substrates
  ATP; D-galacturonate

Products
  ADP; 1-phospho-alpha-D-galacturonate

Pathways
  Amino sugar and nucleotide sugar metabolism (map00520)
  Metabolic pathways (map01100)

Orthologs
  galacturonokinase (GALAK, K18677): Arabidopsis GalAK

History
  EC 2.7.1.44 created 1965

References
  NEUFELD EF et al. Phosphorylation of D-galacturonic acid by extracts from germinating seeds of Phaseolus aureus. J Biol Chem 236:3102-5 (1961) PMID:14479161
